Transport systems of one family in the Transporter Classification Database (α-Type Channels).

Anterior pharynx-defective 2 (APH-1B) water channel protein of 257 aas and 7 TMSs in a 3 + 1 + 3 TMS arrangement (Dehury and Kepp 2020).
  Example: APH-1B of Homo sapiens
  Substrates: water
  Protein: APH1B (Q8WW43) - Gamma-secretase subunit APH-1B - Homo sapiens (Human) - 7 TMS - Membrane / Multi-pass membrane protein

Anterior pharynx-defective 1A (APH-1A) of 265 aas and 7 TMSs in a 3 + 4 TMS arrangement (Dehury and Kepp 2020). See family description for details.
  Example: APH-1A of Homo sapiens
  Substrates: water
  Protein: APH1A (Q96BI3) - Gamma-secretase subunit APH-1A - Homo sapiens (Human) - 7 TMS - Endoplasmic reticulum membrane / Multi-pass membrane protein

Gamma-secretase subunit APH1-like of208 aas and 7 TMSs in a 3 + 2 + 2 TMS arrangement.
  Example: APH1 of Olea europaea subsp. europaea
  Protein: CAA2985371.1 - gamma-secretase subunit APH1-like - Olea europaea subsp. europaea - 5 TMS

Uncharacterized protein of 260 aas and 7 TMSs in a 3 + 4 TMS arrangement.
  Example: UP of Cannabis sativa
  Protein: KAF4358266.1 - hypothetical protein G4B88_027743 - Cannabis sativa - 7 TMS

Uncharacterized protein of 932 aas with a APH domain at the N-terminus with 7 TMSs, a large central hydrophilic domain (or domains) and a C-terminal PE-PGRS domain (TC# 9.B.96).
  Example: UP of Gonium pectorale
  Protein: KXZ49351.1 - hypothetical protein GPECTOR_22g945 - Gonium pectorale - 7 TMS

Uncharacterized protein of 259 aas and 7 TMSs in a 3 + 4 TMS arrangement.
  Example: UP of Aphanomyces astaci
  Protein: RQM25522.1 - hypothetical protein B5M09_007309 - Aphanomyces astaci - 7 TMS

APH1 of 275 aas and 7 TMSs
  Example: APH1 of Chlorella sorokiniana
  Protein: PRW44871.1 - gamma-secretase subunit APH1-like - Chlorella sorokiniana - 7 TMS

Uncharacterized protein of 745 aas with a strongly hydrophilic ~500 aas followed by 7 C-terminal TMSs (the APH domain).
  Example: UP of Nothophytophtyora sp. Chile5
  Protein: RLN89905.1 - hypothetical protein BBJ28_00010919 - Nothophytophthora sp. Chile5 - 6 TMS

Uncharacterized protein of 348 aas with 3 N-terminal TMSs, followed by a hydrophilc region of ~100 aas, followed by 4 TMSs.
  Example: UP of Polysphondylium violaceum
  Protein: KAF2073363.1 - hypothetical protein CYY_005333 - Polysphondylium violaceum - 7 TMS

Uncharacterized protein of 282 aas and 7 TMSs in a 3 + 2 + 2 TMS arrangement.
  Example: UP of Allomyces macrogynus
  Protein: KNE65670.1 - hypothetical protein AMAG_09653 - Allomyces macrogynus ATCC 38327 - 7 TMS

Together, these records describe The Anterior Pharynx-defective Water Channel (APH-WC) Family (TC 1.A.121).